# BAHCC1
Organism: Homo sapiens
Identifier: Q9P281
Protein name: BAH and coiled-coil domain-containing protein 1

Regulation collected from pathway and interaction resources:
1. FOXP3 (Forkhead box protein P3) regulates transcription of BAHCC1 [HTRIdb; PMID 20554955]

Intercellular roles and location: intracellular